Pathway figure: Pathways for the main efficacy components of C. grandiflora and their possible competitive pathways (purple)
Paper: Host plants selection of Centranthera grandiflora Benth. and nontargeted metabolomics analysis of its parasitic and non-parasitic samples. Song Jin, et al. PLoS One. 2025;20(2). PMC11798490, F8

Caption: The pathways for the main efficacy components of C. grandiflora and their possible competitive pathways (purple)
